Relations of Homo sapiens UGT2B7 in Comparative Toxicogenomics Database, through Pathway Commons
Gene-to-gene relations here were derived automatically, often by joining two papers through a shared chemical. They need not mean that one gene acts on the other.

UGT2B7 catalyses a step that follows the step catalysed by ACHE [PMID 11186130, 12756209, 12920162, 15286053, 15611481, 23748253 and 1 more]; AKR1C3 [PMID 15472229, 16051636, 17898154, 19010312, 20036328]; BCHE [PMID 11186130, 12756209, 12920162, 15286053, 15611481, 23748253 and 1 more]; CES2 [PMID 8930175, 11186130, 12756209, 12920162, 15286053, 15611481 and 1 more]; CGB3 [PMID 15472229, 16051636, 17898154, 22429990]; CGB5 [PMID 15472229, 16051636, 17898154, 22429990]; CGB8 [PMID 15472229, 16051636, 17898154, 22429990]; CYP19A1 [PMID 9435150, 15472229, 16024248, 16030167, 16051636, 16054388 and 5 more]; CYP1A2 [PMID 9241656, 15155549]; CYP2B6 [PMID 9241656, 15155549, 23850985]; CYP2C19 [PMID 9241656, 9714305, 15155549, 15472229, 16051636, 17898154]; CYP2D6 [PMID 11186130, 12756209, 12920162, 15286053, 15611481, 15625333 and 3 more]; CYP2E1 [PMID 9241656, 15155549]; CYP3A4 [PMID 8423545, 8517101, 12527334, 19487251, 21415305, 31299240 and 1 more]; FSHB [PMID 15472229, 16051636, 17028438, 17898154, 18535249, 29273543]; HSD17B1 [PMID 15472229, 16051636, 16054388, 17898154, 18855374]; HSD17B12 [PMID 15472229, 16051636, 16166196, 17280614, 17641292, 17898154]; HSD17B2 [PMID 15472229, 16051636, 16054388, 17898154]; HSD17B4 [PMID 15472229, 16051636, 16054388, 17898154]; HSD17B7 [PMID 15472229, 16051636, 16054388, 17898154]; IGF2 [PMID 15472229, 16051636, 17898154, 24055520]; SLC22A11 [PMID 8423545, 8517101, 12388633, 15535975, 15843492]; SLC22A6 [PMID 8423545, 8517101, 12388633, 15535975, 15843492, 22265884]; SLC22A9 [PMID 8423545, 8517101, 12388633, 15535975, 15843492, 22265884]; SLCO1B1 [PMID 16534140, 31299240].
UGT2B7 catalyses a step that follows the step catalysed by SLCO1B3 [PMID 16534140, 31299240]; TGFB1 [PMID 15472229, 16051636, 17898154, 18635743]; TNF [PMID 15472229, 16030167, 16051636, 17898154].
UGT2B7 controls consumption of 17alpha-ethynylestradiol [PMID 17898154]; 17beta-estradiol [PMID 15472229, 16051636, 17898154]; 1H-indene [PMID 15843492]; 2,2-Bis(bromomethyl)propane-1,3-diol [PMID 20200232]; 2,3,7,8-tetrachlorodibenzodioxine [PMID 15258113]; 20-HETE [PMID 15231852]; 4-(N-nitrosomethylamino)-1-(3-pyridyl)butan-1-one [PMID 14871856, 31307193]; 4-(methylnitrosamino)-1-(3-pyridyl)-1-butanol [PMID 11038164, 26452127]; 4-[(1E)-1,2-diphenylbut-1-en-1-yl]phenol [PMID 29285606]; 4-hydroxyestrone [PMID 8423545, 8517101]; 4-methylumbelliferone [PMID 31812603, 33290829]; 4-tert-octylphenol [PMID 28500425]; aldosterone [PMID 19740398]; amobarbital [PMID 15013842]; androsterone [PMID 9295054, 11186130, 11300766, 14643063, 15117964]; arachidonic acid [PMID 15231852]; benoxaprofen [PMID 8423545]; benzidine [PMID 15615884]; bisphenol A [PMID 18990428]; bromfenac [PMID 31815452]; calycosin [PMID 25044472]; carvedilol [PMID 14744946, 16849011, 17329852]; clofibric acid [PMID 8423545, 8517101]; denopamine [PMID 15608137]; deoxynivalenol [PMID 24927789].
UGT2B7 controls consumption of dibenzo[a,l]pyrene [PMID 21780761]; diclofenac [PMID 15608137, 15843492, 15988124, 22265884, 24104198, 24552538 and 2 more]; diethylstilbestrol [PMID 23126256]; diflunisal [PMID 8423545, 8517101]; estriol [PMID 8423545, 8517101]; estrone [PMID 15472229]; etodolac [PMID 15535975]; ezetimibe [PMID 14977865]; farnesol [PMID 15320866]; fenoprofen [PMID 8423545, 8517101]; flurbiprofen [PMID 15843492]; glabridin [PMID 25765239]; hyodeoxycholic acid [PMID 8423545, 8517101, 12527334, 21415305, 36473578]; ibuprofen [PMID 8423545, 8517101, 15843492]; indometacin [PMID 8423545, 8517101, 15843492, 22265884]; ketoprofen [PMID 8423545, 8517101, 15535975, 15843492]; labetalol [PMID 18098064]; laropiprant [PMID 17132765]; lorcaserin [PMID 22259019]; mono(2-ethylhexyl) phthalate [PMID 27071666]; morphine [PMID 11186130, 12756209, 12920162, 15286053, 15611481, 23748253]; naloxone [PMID 15286053, 28762043]; naproxen [PMID 8423545, 8517101, 15535975, 15843492]; oxazepam [PMID 7773302, 12386133]; prostaglandin B1 [PMID 15231852].
UGT2B7 controls consumption of sertraline [PMID 15547048]; sulindac [PMID 15843492]; sulindac sulfone [PMID 15843492]; tiaprofenic acid [PMID 8423545, 8517101]; trans-3-hydroxycotinine [PMID 16141602]; ursodeoxycholic acid [PMID 31299240]; valproic acid [PMID 8423545, 8517101]; zidovudine [PMID 10772627, 17898154, 25393417, 31128210]; zomepirac [PMID 8423545, 8517101].
UGT2B7 controls production of 4-(methylnitrosamino)-1-(3-pyridyl)-1-butanol [PMID 23142425]; 4-methylumbelliferone beta-D-glucuronide [PMID 31812603, 33290829]; Aldosterone 18-glucuronide [PMID 19740398]; Oxazepam glucuronide [PMID 7773302, 12386133].
UGT2B7 has its expression controlled by HNF4A; NR1H4 [PMID 15821044]; NR1I3 [PMID 21415305].
UGT2B7 has its state changed by CYP2C9 [PMID 19408964, 20429590, 25393417, 25986145, 27539372]; CYP3A4 [PMID 16035367, 25393417]; SLCO1B1 [PMID 15821044, 16534140, 22022402]; SLCO1B3 [PMID 15821044, 16534140]; SULT2A1 [PMID 15821044]; VKORC1 [PMID 25393417, 25986145].
UGT2B7 is affected by (+)-catechin [PMID 35868516]; 2-tert-butylhydroquinone [PMID 10220484]; 3-methylcholanthrene [PMID 19118567]; 4-hydroxy-3-(2-hydroxy-3-oxo-1-phenylbutyl)-2H-chromen-2-one [PMID 25393417]; 4-hydroxy-3-[1-(4-hydroxyphenyl)-3-oxobutyl]-2H-chromen-2-one [PMID 25393417]; 4-methylumbelliferone [PMID 26875642]; 7-Hydroxywarfarin [PMID 25393417]; 8-Br-cAMP [PMID 22079614]; Aroclor 1254 [PMID 17851650]; CGP 52608 [PMID 28238834]; Licochalcone A [PMID 26875642]; Resveratrol [PMID 17287390]; S-(1,2-dichlorovinyl)-L-cysteine [PMID 35811015]; Shikonin [PMID 31128210]; aflatoxin B1 [PMID 21641981, 22100608, 23630614, 27153756]; alclofenac [PMID 19740398]; aminoguanidine [PMID 17880178]; androsterone [PMID 23126256, 26875642, 33290829]; aristolochic acid A [PMID 33212167]; belinostat [PMID 33290829]; benzo[a]pyrene [PMID 16545412]; caffeic acid [PMID 35868516]; chenodeoxycholic acid [PMID 15821044]; chlorogenic acid [PMID 35868516]; cisplatin [PMID 27392435].
UGT2B7 is affected by copper(II) sulfate [PMID 19549813]; cyclosporin A [PMID 32253466]; cyproconazole [PMID 29995386]; diclofenac [PMID 15608137, 19740398]; dicrotophos [PMID 28302478]; diflunisal [PMID 19740398]; disodium selenite [PMID 24383545]; emodin [PMID 32538071]; enilconazole [PMID 32201337]; erythrosin B [PMID 16009655, 20041016]; fenoprofen [PMID 19740398]; fluconazole [PMID 18098064]; folic acid [PMID 21867686]; galangin [PMID 35063619]; ibuprofen [PMID 19740398]; indometacin [PMID 19740398]; kaempferol [PMID 35063619]; ketoprofen [PMID 19740398]; ketorolac [PMID 19740398]; lipopolysaccharide [PMID 35811015]; lithocholic acid [PMID 15821044]; mangiferin [PMID 22815239]; meclofenamic acid [PMID 19740398]; mefenamic acid [PMID 19740398, 31815452]; morin [PMID 35063619].
UGT2B7 is affected by myricetin [PMID 35063619]; naproxen [PMID 19740398]; obeticholic acid [PMID 27939613]; ochratoxin A [PMID 32905824]; osimertinib [PMID 34044055]; p-Coumaric acid [PMID 35868516]; p-coumaric acid [PMID 35868516]; paracetamol [PMID 29067470]; perfluorobutanesulfonic acid [PMID 33772556]; perfluorononanoic acid [PMID 32588087]; perfluorooctane-1-sulfonic acid [PMID 32253466, 32588087, 33772556]; perfluorooctanoic acid [PMID 32253466, 33772556]; phenobarbital [PMID 19084549, 19159669]; phloretin [PMID 35868516]; phlorizin [PMID 35868516]; pirprofen [PMID 19740398]; procyanidin B2 [PMID 35868516]; propanal [PMID 26079696]; pterostilbene [PMID 31812603]; quercetin [PMID 35063619]; silibinin [PMID 15155549]; silicon dioxide [PMID 23806026, 25895662]; sodium arsenite [PMID 29301061, 32844245]; testosterone [PMID 21880219]; tiaprofenic acid [PMID 19740398].
UGT2B7 is affected by triclosan [PMID 29849464, 30510588]; tris(2-butoxyethyl) phosphate [PMID 29024780]; urethane [PMID 28818685]; valproic acid [PMID 29154799, 29501571]; warfarin [PMID 25393417]; zidovudine [PMID 24292225].
UGT2B7 is in a complex with NR1H4; RORA.